Organism: Pseudomonas aeruginosa PAO1
Location: Outer Membrane Vesicle
Specific function: catalytic activity, metal ion binding

Gene Ontology
Function: catalytic activity; metal ion binding

Protein: hypothetical protein (PA0371)